Curated chemical-gene interactions, Comparative Toxicogenomics Database
Organism: organism not stated

The compound results in increased activity of protein:
- ESR1 (PMID 24994688)

The compound results in decreased activity of protein:
- ESR2 (PMID 24994688)

Compound: di-n-hexyl phthalate (MeSH C027387)
